Pleiotropic effects of statins
The Role of Statins in Disease Modification and Cardiovascular Risk in Rheumatoid Arthritis. Stergios Soulaidopoulos, et al. Front Med (Lausanne). 2018;5:24. PMC5809441, Figure 1

Pleiotropic effects of statins. The lipid lowering effects of statins is attributed to their action on 3-hydroxy-methylglutaryl coenzyme A (HMG-CoA reductase). Statins block the pathway for synthesizing cholesterol in liver by competitively inhibiting HMG-CoA reductase, the rate-controlling enzyme of the mevalonate pathway, leading to lower circulating low-density lipoprotein (LDL) cholesterol levels. A decrease in cholesteryl ester transfer protein (CETP) results in a modest increase in apolipoprotein A-I and high-density lipoprotein (HDL) cholesterol levels. Through the upregulation of endothelial nitric oxide synthase (eNOS), statins promote nitric oxide production and enhance endothelium-dependent vasodilatation. Statins also modulate the endothelial expression of cytokines, chemokines and leukocyte adhesion molecules, decreasing vascular inflammation—an important contributor to the vascular atherogenetic process. Furthermore, affecting both the endothelial production of inflammatory factors and cholesterol uptake, statins stabilize the atheromatic plaques. Their benefit on vascular function is also associated with the downregulation of nicotinamide adenine dinucleotide phosphate (NADPH) which results in lower levels of reactive oxygen species (ROS). Their antioxidative effects are also reflected on a decrease in oxidized LDL (oxLDL) levels. Statins elicit downregulation of tissue factor (TF) and overexpression of thrombomodulin, showing antithrombotic properties. Finally, the potential systematic beneficial effect of statins on systemic inflammatory diseases can be attributed to their ability to reduce inflammatory cytokines, such as tumor necrosis factor-α (TNF-α), interleukins, and C-reactive protein (CRP).

Text mining of the figure suggests these Homo sapiens genes: CRP, TF, CETP
